Organism: Pseudomonas putida (strain GB-1)

Sub-pathway: N-acetyl-alpha-D-glucosamine 1-phosphate from alpha-D-glucosamine 6-phosphate (route II)
Step 2 of 2: Bifunctional protein GlmU, gene glmU (PputGB1_5429), UniProt B0KRA6, EC 2.7.7.23, 2.3.1.157
  alpha-D-glucosamine 1-phosphate + acetyl-CoA = N-acetyl-alpha-D-glucosamine 1-phosphate + CoA + H(+) [RHEA:13725]
  N-acetyl-alpha-D-glucosamine 1-phosphate + UTP + H(+) = UDP-N-acetyl-alpha-D-glucosamine + diphosphate [RHEA:13509]
  Cofactors: Mg(2+)
  Location: Cytoplasm
  Evidence for the pathway: by sequence model

Sub-pathway: UDP-N-acetyl-alpha-D-glucosamine from N-acetyl-alpha-D-glucosamine 1-phosphate
Step 1 of 1: Bifunctional protein GlmU, gene glmU (PputGB1_5429), UniProt B0KRA6, EC 2.7.7.23, 2.3.1.157
  alpha-D-glucosamine 1-phosphate + acetyl-CoA = N-acetyl-alpha-D-glucosamine 1-phosphate + CoA + H(+) [RHEA:13725]
  N-acetyl-alpha-D-glucosamine 1-phosphate + UTP + H(+) = UDP-N-acetyl-alpha-D-glucosamine + diphosphate [RHEA:13509]
  Cofactors: Mg(2+)
  Location: Cytoplasm
  Function: Catalyzes the last two sequential reactions in the de novo biosynthetic pathway for UDP-N-acetylglucosamine (UDP-GlcNAc). The C-terminal domain catalyzes the transfer of acetyl group from acetyl coenzyme A to glucosamine-1-phosphate (GlcN-1-P) to produce N-acetylglucosamine-1-phosphate (GlcNAc-1-P), which is converted into UDP-GlcNAc by the transfer of uridine 5-monophosphate (from uridine 5-triphosphate), a reaction catalyzed by the N-terminal domain.
  Evidence for the pathway: by sequence model

Pathway: UDP-N-acetyl-alpha-D-glucosamine biosynthesis (nucleotide-sugar biosynthesis) in Pseudomonas putida (strain GB-1).
